Pathway figure: Role of ginsenosides in reactive oxygen species-mediated anticancer therapy
Paper: Role of ginsenosides in reactive oxygen species-mediated anticancer therapy. Islam M.D. Sodrul, et al. Oncotarget. 2018 Jan 5;9(2):2931-2950. PMC5788694, Figure 4
Possible Homo sapiens genes, matched automatically to the figure's text: ESR2, NCF1, CYBB, MTOR, ATG5, ATG7, ATG3

Caption: Ginsenoside activate estrogen receptor 2 (ESR2)-neutrophil cytosolic factor 1 (NCF1)-ROS signaling pathway. ROS then activate JNK which in turns phosphorylate Bcl-2 and release Beclin 1 and induce autophagy through up-regulation of ATG5, Atg7, LC3-I and LC3-II. →, Activation; ┤, Inhibition.
